Pathophysiological Role of Nucleic Acid-Sensing Pattern Recognition Receptors in Inflammatory Diseases
Pathophysiological Role of Nucleic Acid-Sensing Pattern Recognition Receptors in Inflammatory Diseases. Norisuke Kano, et al. Front Cell Infect Microbiol. 2022;12:910654. PMC9207338, F1

Localization and signaling pathways of nucleic acids sensing TLRs. TLR3, TLR7, TLR8 and TLR9 are localized in endosomes or endolysosomes. Upon ligands ligation of each TLRs, TLR7, TLR8 and TLR9 recruit the adaptor molecules MyD88 to activate downstream signaling pathways. MyD88 recruits IRAKs and TRAF6, subsequently activating TAK1. TAK1 activates NF-κB, leading to induction of proinflammatory cytokines. TLR7 and TLR9 induce IRF7 activation by interacting with TRAF3, TRAF6, IRAK1 and IKKα, resulting in the induction of type I IFNs in pDCs. TLR3 recruits TRIF to activate downstream signaling pathways. TRIF recruits TRAF3 and TRAF6, subsequently, activating TAK1 and TBK1, which leads to the induction of proinflammatory cytokines and type I IFNs via NF-κB and IRF3 respectively. RIG-I and MDA5 recognize cytosolic RNA from pathogens. RNA binding to RIG-I and MDA5 causes the exposure of its CARDs domain. Activated RIG-I and MDA5 interact with adaptor molecule, IPS-1 (also known as MAVS), leading to oligomerization on the mitochondrial membrane and activating downstream signaling pathway via TRAF3, TRAF6, TBK1 and IKKs, which leads to production of proinflammatory cytokines and type I IFNs via NF-κB and IRF3, respectively. Cytosolic DNA sensor, cGAS, recognize cytosolic DNA. Upon DNA binding, cGAS synthetases the cyclic dinucleotide cGAMP. cGAMP subsequently binds to STING on the ER and STING traffics to ER-Golgi intermediated compartment and Golgi apparatus, activating downstream signaling pathway via TBK1 and IKKs that lead to production of type I IFNs. NLRP3 and AIM2 inflammasome are also activated by cytosolic DNA. NLRP3 senses mitochondrial DNA, leading to the formation of the inflammasome and the release of IL-1β and IL-18. AIM2 also senses cytosolic bacterial DNA, leading to the formation of the inflammasome and the release of IL-1β and IL-18.

Possible Homo sapiens genes, matched automatically to the figure's text: TLR3, TRAF6, TRAF3, TBK1, IRF3, TLR7, TLR8, MYD88, TLR9, IRAK1, IRF7, CGAS, NLRP3, AIM2, IFI16, IL1B
